Organism: Homo sapiens

## Subunits
Sorbin and SH3 domain-containing protein 2 (SORBS2, UniProt O94875). Adapter protein that plays a role in the assembling of signaling complexes, being a link between ABL kinases and actin cytoskeleton. Can form complex with ABL1 and CBL, thus promoting ubiquitination and degradation of ABL1 or with AKT1 and PAK1, thus mediating AKT1-mediated activation of PAK1. Isoform 6 increases water and sodium absorption in the intestine and gall-bladder
E3 ubiquitin-protein ligase CBL (CBL, UniProt P22681), EC 6.3.2.-. Participates in signal transduction in hematopoietic cells. Adapter protein that functions as a negative regulator of many signaling pathways that start from receptors at the cell surface. Acts as an E3 ubiquitin-protein ligase, which accepts ubiquitin from specific E2 ubiquitin-conjugating enzymes, and then transfers it to substrates promoting their degradation by the proteasome. Recognizes activated receptor tyrosine kinases, including PDGFA, EGF and CSF1, and terminates signaling
Protein-tyrosine kinase 2-beta (PTK2B, UniProt Q14289), EC 2.7.10.2. Involved in calcium induced regulation of ion channel and activation of the map kinase signaling pathway. May represent an important signaling intermediate between neuropeptide activated receptors or neurotransmitters that increase calcium flux and the downstream signals that regulate neuronal activity. Interacts with the SH2 domain of Grb2. May phosphorylate the voltage-gated potassium channel protein Kv1.2. Its activation is highly correlated with the stimulation of c-Jun N-terminal kinase activity. Involved in osmotic stress-dependent SNCA 'Tyr-125' phosphorylation

Enzyme or complex: ArgBP2a-CBL-PTK2B complex